# UDP-N-acetyl-D-glucosamine + G13030 <=> UDP + G13029
KEGG reaction R07625

Equation
UDP-N-acetyl-D-glucosamine + G13030 <=> UDP + G13029

Enzymes
  (EC 2.4.1.-)

Orthologs
  mannosyl alpha-1,6-glycoprotein beta-1,6-N-acetyl-glucosaminyltransferase, isozyme B (MGAT5B, K09661): human MGAT5B
